Transport, Golgi Apparatus in Saccharomyces cerevisiae
Subsystem of OptFlux repository model iMH805_775, a genome-scale metabolic model of Saccharomyces cerevisiae. It holds 4 reactions.

1. CO2 Golgi transport
   CO2 [cytoplasm] ⇌ CO2 [Golgi]

2. GDP-mannose antiport
   GDP-D-mannose [cytoplasm] + GMP [Golgi] ⇌ GMP [cytoplasm] + GDP-D-mannose [Golgi]
   Evidence: PMID 9395539

3. GDP Golgi transport via proton anitport
   H+ [cytoplasm] + GDP [Golgi] ⇌ GDP [cytoplasm] + H+ [Golgi]

4. UDPgalactose transport (Golgi apparatus)
   UDPgalactose [cytoplasm] ⇌ UDPgalactose [Golgi]
   Evidence: PMID 11284009